Organism: Nitratidesulfovibrio vulgaris (strain DP4) (Desulfovibrio vulgaris)

Sub-pathway: AMP from IMP
Step 1 of 2: Adenylosuccinate synthetase, gene purA (Dvul_0183), UniProt A1V9U1, EC 6.3.4.4
  IMP + L-aspartate + GTP = N(6)-(1,2-dicarboxyethyl)-AMP + GDP + phosphate + 2 H(+) [RHEA:15753]
  Cofactors: Mg(2+)
  Location: Cytoplasm
  Function: Plays an important role in the de novo pathway of purine nucleotide biosynthesis. Catalyzes the first committed step in the biosynthesis of AMP from IMP.
  Evidence for the pathway: by sequence model

Pathway: AMP biosynthesis via de novo pathway (purine metabolism) in Nitratidesulfovibrio vulgaris (strain DP4) (Desulfovibrio vulgaris).
